UDP-glucose 4-epimerase
KEGG ortholog K17716
Symbol: capD
EC: 5.1.3.2

Reactions catalysed
UDP-glucose <=> UDP-alpha-D-galactose (R00291)

Pathways
Galactose metabolism (map00052)
Amino sugar and nucleotide sugar metabolism (map00520)
Metabolic pathways (map01100)
Biosynthesis of nucleotide sugars (map01250)

Functional classification
Enzymes > 5. Isomerases > 5.1  Racemases and epimerases > 5.1.3  Acting on carbohydrates and derivatives > 5.1.3.2  UDP-glucose 4-epimerase

Cross-references
COG: COG1086
GO: 0003978

References
Santhanagopalan V et al. Characterization of RP 333, a gene encoding CapD of Rickettsia prowazekii with UDP-glucose 4-epimerase activity. Gene 369:119-25 (2006) doi:10.1016/j.gene.2005.10.030
